Complex: Glycosylphosphatidylinositol-N-acetylglucosaminyltransferase complex
Organism: Homo sapiens
Complex Portal accession: CPX-6502
Also called: GPI-GnT complex; N-Acetyl-Glucosamine-transferase PI-GlcNAc-T complex

Monoglycosyltransferase complex that catalyses the transfer of N-acetylglucosamine from UDP-N-acetylglucosamine to the 6-position of phosphatidylinositol, the first, and committed, step of glycosylphosphatidylinositol (GPI) biosynthesis. GPI is a complex glycolipid with a core structure, phosphoethanolamine-6-mannose-alpha1,2-mannose-alpha1,6-mannose-alpha1,4-glucosamine-alpha1,6-inositol-phospholipid that functions as a membrane anchor for many cell surface proteins.

Properties: PIGY appears to regulates complex catalytic activity by binding directly to the catalytic subunit PIGA. The presence of DPM2 also enhances complex activity.

Gene Ontology: endoplasmic reticulum membrane (GO:0005789); phosphatidylinositol N-acetylglucosaminyltransferase activity (GO:0017176); glycosylphosphatidylinositol-N-acetylglucosaminyltransferase (GPI-GnT) complex (GO:0000506)

Components:
DPM2 (Dolichol phosphate-mannose biosynthesis regulatory protein, UniProt O94777)
PIGA (Phosphatidylinositol N-acetylglucosaminyltransferase subunit A, UniProt P37287)
PIGP (Phosphatidylinositol N-acetylglucosaminyltransferase subunit P, UniProt P57054)
PIGH (Phosphatidylinositol N-acetylglucosaminyltransferase subunit H, UniProt Q14442)
PIGY (Phosphatidylinositol N-acetylglucosaminyltransferase subunit Y, UniProt Q3MUY2)
PIGC (Phosphatidylinositol N-acetylglucosaminyltransferase subunit C, UniProt Q92535)
PIGQ (Phosphatidylinositol N-acetylglucosaminyltransferase subunit Q, UniProt Q9BRB3)

Disease: Early infantile epileptic encephalopathy (EIEE), or Ohtahara syndrome, is one of the most severe forms of age-related epileptic encephalopathies, characterized by the onset of tonic spasms within the first 3 months of life that can be generalized or lateralized, independent of the sleep cycle and that can occur hundreds of times per day, leading to psychomotor impairment and death. [MONDO:0100062]; Multiple congenital anomalies-hypotonia-seizures syndrome 2 (MCAHS2) Multiple congenital anomalies/dysmorphic syndrome-intellectual disabilities [MONDO:0010466].; Paroxysmal nocturnal hemoglobinuria (PNH) is an acquired clonal hematopoietic stem cell disorder characterized by corpuscular hemolytic anemia, bone marrow failure and frequent thrombotic events. [MONDO:0100244]; Glycosylphosphatidylinositol biosynthesis defect 16 (GPIBD16) Autosomal recessive form of non-syndromic intellectual disability. [MONDO:0040500]; Hyperphosphatasia with mental retardation syndrome 6 (HPMRS6) An autosomal recessive, multisystem disorder characterized by severe developmental delay, dysmorphism, seizures, cataracts, and early death in some patients. [MONDO:0016596]; Glycosylphosphatidylinositol biosynthesis defect 17 (GPIBD17) An autosomal recessive disorder characterized by variable neurologic deficits that become apparent in infancy or early childhood. Clinical features include learning disabilities, mild-to-moderate developmental delay, seizures of variable severity, aggressive or over-friendly behavior, and autistic features. [MONDO:0060724]
EC: 2.4.1.198
Rhea reactions: RHEA:14789
Reactome: R-HSA-162850
Evidence: biological system reconstruction evidence based on inference from background scientific knowledge used in manual assertion (ECO:0005547)
References: PMID 32156170, PMID 16162815, PMID 10944123